Automatic matches of the figure's words to Homo sapiens gene names (unchecked): EGF, MTOR, TP53, HRAS, BAD, JUN, PRRT2, RAF1, MAP2K1

Caption: Transactivation of Signaling Pathways. A bipartite network illustrating the potential for transactivation (i.e., crosstalk) between 12 signaling pathways (beige spheres) and 13 signaling proteins (green rectangles). The glucose signaling pathway was used as a reference for weighting the other 11 signaling pathways in terms of their percent similarity with proteins involved in glucose signaling (sphere size approximates percent relatedness). The 13 signaling proteins were those common to glucose signaling and to at least three of the other signaling pathways (e.g., JUN is common to three pathways while AKT1 is common to ten pathways). Signaling proteins common to neurogenesis signaling are indicated by red arrows. The source of the signaling pathways and proteins was Pathways Online SABiosciences. For the neurogenesis signaling pathway, several sources were used., – A list of signaling pathways and proteins used to construct this network is provided in Supplemental Table . The selection of pathways and proteins was for illustrative purposes and not intended to be exhaustive. Abbreviations: Akt, serine/threonine kinase; cAMP, cyclic adenosine monophosphate; cAMP-DPKA, cyclic adenosine monophosphate-dependent protein kinase A; CSD, cytoskeletal dynamics; CDK5, cyclin-dependent kinase 5; EGF, epidermal growth factor; ERK, extracellular signal‐regulated kinase; mTOR, mammalian target of rapamycin; Wnt, wingless-integration site 1
Paper: Impact of diet-derived signaling molecules on human cognition: exploring the food–brain axis. Raymond L. Rodriguez, et al. NPJ Sci Food. 2017;1:2. PMC6548416, F2
Pathway figure: Impact of diet-derived signaling molecules on human cognition
